EC 3.1.1.75: poly(3-hydroxybutyrate) depolymerase (BRENDA) (part 2 of 6)
Reaction: [(R)-3-hydroxybutanoate]n + H2O = [(R)-3-hydroxybutanoate]n-x + [(R)-3-hydroxybutanoate]x
Thermal stability in Paucimonas lemoignei: 20 °C (P(3HV) depolymerase: 25% loss of activity within 2 months) [Muller 1993]
Storage in Paucimonas lemoignei: -20°C, P(3HV) depolymerase, 1 month [Muller 1993]
Crystal structure in Paucimonas lemoignei: microdialysis method at low ionic strength solution [Papageorgiou 2008]; purified recombinant His-tagged wild-type enzyme and mutants Y105A, Y105E, Y190E, and S136A, and deletion mutant DELTA202-208 with bound 3-hydroxybutyrate tetramer, hanging drop vapour diffusion method, mixing of 0.002 ml of 10 mg/ml proteinin mM Tris-HCl, pH 8.5, with 0.002 ml of precipitant solution, and equilibration against 0.8 ml of precipitant solution at 16°C, wild-type enzyme and Y190E mutant are crystallized in 0.1 M NaOAc, pH 5.0, 0.2 M MgCl2 and 18% w/v PEG 6000. Mutant Y105A crystals are grown in 0.1 M NaOAc, pH 5.0, 0.2 M NH4Cl and 20% w/v PEG 6000. The DELTA202-208 mutant is crystallized in 0.1 M NaOAc, pH 5.0, 0.2 M LiCl and 15% w/v PEG 6000. Mutant Y105E is crystallized in 0.1 M NaOAc, pH 5.0, 0.2 M LiCl and 18% w/v PEG 6000, mutant S136A is crystallized in 0.1 M NaOAc, pH 5.0, 0.2 M NaCl and 20% w/v PEG 6000, soaking of crystals in ligand solution, X-ray diffraction structure determination and analysis at 1.6-2.0 A resolution [Jendrossek 2013]; structure of mutant Y105E shows an open and a closed conformation of a surface loop. The flexible loop 281-295 can act as a lid domain to control substrate access to the active site of the enzyme [Kellici 2017]
Cloning in Paucimonas lemoignei: phaZ6 gene product, expression in Escherichia coli [Sch๖ber 2000]; expression in Bacillus subtilis WB800 [Braaz 2002]; expression in Bacillus subtilis [Braaz 2003, Kellici 2017]; expressed in Escherichia coli [Park 2008]; subcloning in Escherichia coli strain XL1-Blue, recombinant expression of His-tagged wild-type and mutant enzymes in Bacillus subtilis strain WB800 that is deficient in eight extracellular proteases [Jendrossek 2013]
Purification in Paucimonas lemoignei: PhaZ6 protein, to homogeneity, chromatography steps [Sch๖ber 2000]; to homogeneity, 2 chromatography steps [Kapetaniou 2005]; to homogeneity, single chromatography step [Braaz 2002]; recombinant His-tagged wild-type and mutant enzymes from Bacillus subtilis strain WB800 by affinity chromatography [Jendrossek 2013]
Names used in Paucimonas lemoignei: PHA depolymerase [Sch๖ber 2000, Braaz 2003]; PhaZ1-Z6 [Sch๖ber 2000]; PHV depolymerase [Sch๖ber 2000]; poly(3-hydroxyvalerate) depolymerase [Sch๖ber 2000]; P(3HB) depolymerase A [Muller 1993]; P(3HB) depolymerase B [Muller 1993]; P(3HV) depolymerase [Muller 1993]; poly(3-hydroxyvaleric acid) depolymerase [Muller 1993]; PhaZ7 [Kapetaniou 2005, Reinhardt 2002, Braaz 2003, Jendrossek 2013, Kellici 2017]; poly(3-hydroxybutyrate) depolymerase [Kapetaniou 2005, Papageorgiou 2008, Jendrossek 2013]; PDI [Reinhardt 2002]; PHB depolymerase inhibitor [Reinhardt 2002]; PhaZ5 [Braaz 2002]; PHB depolymerase A [Braaz 2002]; PhaZ1 [Park 2008]; polyhydroxybutyrate depolymerase [Park 2008]; PhaZ7 depolymerase [Papageorgiou 2008]; PHB depolymerase [Papageorgiou 2008, Jendrossek 2013]; poly(3-hydroxybutyrate) (PHB) depolymerase [Papageorgiou 2008]

Protein in Cupriavidus necator: studied in [Saegusa 2001, Sugiyama 2004, Kobayashi 2003, Abe 2005, Uchino 2007a, Uchino 2007b]; phaZ7 (Q0JYJ1), phaZ6 (Q0JZG9), phaZ5 (Q0K2G9), phaZ3 (Q0K4D5), phaZ2 (Q0K7T2), phaZ1 (Q0KCI0), phaZ (Q7WXF6) (phaZ7 (Q0JYJ1): gene phaZ7; gene phaZ7; phaZ6 (Q0JZG9): gene phaZ6; gene phaZ6; phaZ5 (Q0K2G9): gene phaZ5; gene phaZ5; phaZ3 (Q0K4D5): gene phaZ3; gene phaZ3; phaZ2 (Q0K7T2): gene phaZ2; gene phaZ2; phaZ1 (Q0KCI0): gene phaZ1; gene phaZ1; phaZ (Q7WXF6): gene phaZ4; gene phaZ4) [Brigham 2012]; phaZ7 (Q0JYJ1), phaZ6 (Q0JZG9) (phaZ7 (Q0JYJ1): gene H16_B2401; phaZ6 (Q0JZG9): gene H16_B2073) [Sznajder 2014]; phaZ1 (Q0KCI0) [Juengert 2018]; phaZ3 (Q7WT48) (i.e. Alcaligenes eutrophus or Ralstonia eutropha) [York 2003]; phaZ1 (Q0KCI0) (i.e. Alcaligenes eutrophus or Ralstonia eutropha) [Arikawa 2016]
Natural substrates and products in Cupriavidus necator: poly[(R)-3-hydroxybutanoate]n + H2O -> poly[(R)-3-hydroxybutanoate]n-x + poly[(R)-3-hydroxybutanoate]x (no hydrolysis of crystalline poly(3-hydroxybutyrate); product: mainly oligomeric and some monomeric release of D(-)-3-hydroxybutyrate) [Saegusa 2001]; poly[(R)-3-hydroxybutanoate]n + H2O -> poly[(R)-3-hydroxybutanoate]n-x + poly[(R)-3-hydroxybutanoate]x [Sugiyama 2004]; poly[(R)-3-hydroxybutanoate]n + H2O -> poly[(R)-3-hydroxybutanoate]n-x + poly[(R)-3-hydroxybutanoate]x (specific for amorphous poly(3-hydroxybutyrate)) [Kobayashi 2003]; poly[(R)-3-hydroxybutanoate]n + H2O -> poly[(R)-3-hydroxybutanoate]n-x + poly[(R)-3-hydroxybutanoate]x (specific for amorphous poly(3-hydroxybutyrate) granules) [Abe 2005]; [(R)-3-hydroxybutanoate]n + H2O -> [(R)-3-hydroxybutanoate]n-x + [(R)-3-hydroxybutanoate]x (poly(3-hydroxybutyrate) depolymerase PhaZa1 is involved in mobilization of accumulated poly(3-hydroxybutyrate) in Ralstonia eutropha H16) [Uchino 2007a]; poly(3-hydroxybutyrate) + H2O -> ? [Brigham 2012]
Substrates and products in Cupriavidus necator: cyclic [(R)-3-hydroxybutanoate]5 + H2O -> ? [Sugiyama 2004]; poly[(R)-3-hydroxybutanoate]n + H2O -> poly[(R)-3-hydroxybutanoate]n-x + poly[(R)-3-hydroxybutanoate]x (linear 3-hydroxybutyrate dimer, trimer, tetramer, pentamer, cyclic 3-hydroxybutyrate trimer, pentamer, hexamer) [Sugiyama 2004]; [(R)-3-hydroxybutanoate]3 + H2O -> ? [Sugiyama 2004]; [(R)-3-hydroxybutanoate]4 + H2O -> ? [Sugiyama 2004]; [(R)-3-hydroxybutanoate]5 + H2O -> ? [Sugiyama 2004]; poly[(R)-3-hydroxybutanoate]n + H2O -> poly[(R)-3-hydroxybutanoate]n-x + poly[(R)-3-hydroxybutanoate]x (specific for amorphous poly(3-hydroxybutyrate); product: mainly 3-hydroxybutyrate oligomers) [Kobayashi 2003]; p-nitrophenyl acetate + H2O -> p-nitrophenol + acetate [Abe 2005]; p-nitrophenyl butyrate + H2O -> p-nitrophenol + butyrate [Abe 2005]; poly[(R)-3-hydroxybutanoate]n + H2O -> poly[(R)-3-hydroxybutanoate]n-x + poly[(R)-3-hydroxybutanoate]x (specific for amorphous poly(3-hydroxybutyrate) granules, weak activity on 3-hydroxybutyrate dimers and trimers, no activity on tetramers or pentamers) [Abe 2005]; poly(3-hydroxybutyrate-co-4-hydroxybutyrate) + H2O -> ? [Brigham 2012]; 4-nitrophenyl butyrate + H2O -> 4-nitrophenol + butyrate [Sznajder 2014]; poly(3-hydroxybutyrate) + H2O -> ? [Sznajder 2014]; [(R)-3-hydroxybutanoate]n + H2O -> [(R)-3-hydroxybutanoate]n-x + [(R)-3-hydroxybutanoate]x (x is 1-5) [York 2003, Arikawa 2016]
Metals and ions in Cupriavidus necator: Ca2+ (activates up to 10 mM, inhibits above) [Sznajder 2014]; K+ (activates) [Sznajder 2014]; Mg2+ (activates up to 10 mM, inhibits above) [Sznajder 2014]; activation of PhaZd2 depolymerase activity by salts, but salts affect the activity of PhaZd2 with nPHB granules as substrate but have no significant influence on the hydrolysis of p-nitrophenyl esters such as p-nitrophenylbutyrate [Sznajder 2014]; slight activation of PhaZd2 depolymerase activity by salts, but salts affect the activity of PhaZd1 with nPHB granules as substrate but have no significant influence on the hydrolysis of p-nitrophenyl esters such as p-nitrophenylbutyrate [Sznajder 2014]
Activators (+) in Cupriavidus necator: EDTA (at 1 mM 130% activity, at 10 mM 140% activity) [Abe 2005]; Triton X-100 (at 0.001% (w/v) 120% activity) [Abe 2005]; EDTA (activates alone, but inhibits in presence of divalent cations) [Sznajder 2014]
Inhibitors (-) in Cupriavidus necator: CaCl2 (at 10 mM 39% inhibition) [Abe 2005]; diisopropylfluorophosphate (at 10 microM 53% inhibition, at 100 microM total loss of activity) [Abe 2005]; dithiothreitol (at 0.1 mM 86% inhibition, complete inhibition at 1 mM) [Abe 2005]; MgCl2 (slight inhibition 1 mM, 57% inhibition at 10 mM) [Abe 2005]; no inhibition by phenylmethylsulfonyl fluoride [Abe 2005]; p-(chloromercuri)benzoic acid (no inhibition below 1 mM) [Abe 2005]; SDS (at 0.01% (w/v) 28% inhibition, at 0.1% complete inhibition) [Abe 2005]; Triton X-100 (at 0.1% 57% inhibition, at 1% 64% inhibition) [Abe 2005]; Ca2+ (activates up to 10 mM, inhibits above; activates up to 10 mM, inhibits above) [Sznajder 2014]; DTE [Sznajder 2014]; EDTA (activates alone, but inhibits in presence of divalent cations; activates alone, but inhibits in presence of divalent cations) [Sznajder 2014]; iodoacetamide [Sznajder 2014]; Mg2+ (activates up to 10 mM, inhibits above; activates up to 10 mM, inhibits above) [Sznajder 2014]; activation of PhaZd2 depolymerase activity by salts, but salts affect the activity of PhaZd2 with nPHB granules as substrate but have no significant influence on the hydrolysis of p-nitrophenyl esters such as p-nitrophenyl butyrate. Poor effect by DTT; activation of PhaZd2 depolymerase activity by salts, but salts affect the activity of PhaZd2 with nPHB granules as substrate but have no significant influence on the hydrolysis of p-nitrophenyl esters such as p-nitrophenylbutyrate. Poor effect by DTT [Sznajder 2014]; PMSF [Sznajder 2014]; SDS (almost complete inhibition at 0.01% v/v; almost complete inhibition at 0.01% v/v) [Sznajder 2014]; Triton X-100 (almost complete inhibition at 0.01% v/v; almost complete inhibition at 0.01% v/v) [Sznajder 2014]
KM in Cupriavidus necator: 1.3 mM for [(R)-3-hydroxybutanoate]5 (linear 3-hydroxybutyrate oligomer) [Sugiyama 2004]; 3.1 mM for [(R)-3-hydroxybutanoate]4 (linear 3-hydroxybutyrate oligomer) [Sugiyama 2004]; 4.6 mM for cyclic [(R)-3-hydroxybutanoate]5 (cyclic 3-hydroxybutyrate oligomer) [Sugiyama 2004]; 9.7 mM for [(R)-3-hydroxybutanoate]3 (linear 3-hydroxybutyrate oligomer) [Sugiyama 2004]
Function in Cupriavidus necator: malfunction (a phaZ quadruple knockout strain, lacking genes phaZ1, phaZ2, phaZ3, and phaZ5, appears to have a low granule volume per cell volume and a low granule count per cell) [Brigham 2012]; malfunction (a phaZ quadruple knockout strain, lacking genes phaZ1, phaZ2, phaZ3, and phaZ5, appears to have a low granule volume per cell volume and a low granule count per cell. Cells bearing a phaZ3 knockout are found to have a higher granule count than the wild-type, whereas granule volume per cell volume is similar) [Brigham 2012]; malfunction (cells bearing a phaZ2 knockout mutation alone or in conjunction with a phaZ1 mutation are found to have a high granule volume per cell volume and a higher granule count compared to wild-type. A phaZ quadruple knockout strain, lacking genes phaZ1, phaZ2, phaZ3, and phaZ5, appears to have a low granule volume per cell volume and a low granule count per cell. Cells bearing a phaZ3 knockout are found to have a higher granule count than the wild-type, whereas granule volume per cell volume is similar) [Brigham 2012]; physiological function (the enzyme has an impact on granule architecture. Overexpression of specific phaZ genes influences polyhydroxybutyrate homeostasis) [Brigham 2012]; malfunction (chromosomal deletion of phaZd1, phaZd2, or both depolymerase genes has no significant effect on PHB accumulation and mobilization during growth in nutrient broth or nutrient broth-gluconate medium) [Sznajder 2014]; active site Ser190 [Sznajder 2014]; active site Ser193 [Sznajder 2014]; physiological function (PhaZd1 and is a poly(3-hydroxybutyrate) depolymerase with a high capacity to degrade poly(3-hydroxybutyrate) when artificially expressed but is apparently not involved in poly(3-hydroxybutyrate) mobilization in the wild-type. But constitutive expression of PhaZd1 reduces or even prevents the accumulation of poly(3-hydroxybutyrate) under poly(3-hydroxybutyrate)-permissive conditions in vivo) [Sznajder 2014]; physiological function (PhaZd1 and is a poly(3-hydroxybutyrate) depolymerase with a high capacity to degrade poly(3-hydroxybutyrate) when artificially expressed but is apparently not involved in poly(3-hydroxybutyrate) mobilization in the wild-type. But constitutive expression of PhaZd2 reduces or even prevents the accumulation of poly(3-hydroxybutyrate) under poly(3-hydroxybutyrate)-permissive conditions in vivo) [Sznajder 2014]; physiological function (phosphorylations of residues Thr26 and Ser35 of PhaZa1 reduce the ability of Cupravidius necator to mobilize polyhydroxybutanoate in the stationary growth phase) [Juengert 2018]
Localisation in Cupriavidus necator: intracellular [Saegusa 2001, Sugiyama 2004, Brigham 2012, Sznajder 2014, York 2003, Arikawa 2016]; intracellular (associated with poly(3-hydroxybutyrate) granules) [Kobayashi 2003]; intracellular (partially at poly(3-hydroxybutyrate) bodies and in the cytosol) [Abe 2005]; PHB granule [Uchino 2007b]; the enzyme is not detected in the PHB granule fraction [Sznajder 2014]; the enzyme sequence contains no signal sequence [York 2003]
Source tissue in Cupriavidus necator: cell culture [Saegusa 2001, Kobayashi 2003, Abe 2005]
Post-translational modification in Cupriavidus necator: phosphoprotein (resiude Ser35 is phosphorylated during both the exponential and stationary growth phases. Modifications of Thr26 and Ser35 of PhaZa1 reduce the ability of Cupravidius necator to mobilize polyhydroxybutanoate in the stationary growth phase) [Juengert 2018]
Variants in Cupriavidus necator: construction of a single knockout mutant or double and quadruple knockout mutants [Brigham 2012]; construction of a single knockout mutant or double and quadruple knockout mutants, complementation analysis of Ralstonia eutropha strain Re2005 (DELTAphaZ1DELTAphaZ2DELTAphaZ3DELTAphaZ5) cells [Brigham 2012]; construction of a single knockout mutant or double and quadruple knockout mutants, for deletion of the phaZ3 gene, Ralstonia eutropha strains H16 and Re1111 are used as parental strains, complementation analysis of Ralstonia eutropha strain Re2005 (DELTAphaZ1DELTAphaZ2DELTAphaZ3DELTAphaZ5) cells [Brigham 2012]; deletion of phaZd1 without effect on enzyme activity [Sznajder 2014]; deletion of phaZd2 without effect on enzyme activity [Sznajder 2014]; S190A (site-directed mutagenesis, inactive mutant) [Sznajder 2014]; S193A (site-directed mutagenesis, inactive mutant) [Sznajder 2014]; generation of a set of phaZ gene deletion strains, i.e. DELTAphaZ1, DELTAphaZ2, DELTAphaZ3, DELTAphaZ1DELTAphaZ2, DELTAphaZ1DELTAphaZ3, DELTAphaZ2DELTAphaZ3, and DELTAphaZ1DELTAphaZ2DELTAphaZ3 from strain H16. All mutant strains are unable to produce poly(hydroxybutyrate) [York 2003]; recombinant Cupriavidus necator strain KNK-005 harbors an NSDG mutant of the PHA synthase gene (phaCAc) from Aeromonas caviae. Deletion of phaZ1 and phaZ2 (EC 3.1.1.22, UniProt ID Q0K7T2) has a significant and slight attenuating effect, respectively, on the reduction in polyhydroxyalkanoate (PHA) content of KNK-005 cells. Regardless of the PHA consumption, its molecular weight does not decrease. The DELTAphaZ1DELTAphaZ2DELTAphaZ6 triple mutant of KNK-005, 005dZ126, is a promising strain capable of producing ultra-high-molecular-weight poly(3-hydroxybutyrate-co-3-hydroxyhexanoate) (PHBHHx) of ultra-high-molecular-weight and barely degrades PHBHHx and polyhydroxyalkanoate enzymatically intracellularly [Arikawa 2016]
Subunits in Cupriavidus necator: monomer (1 * 39168, SDS-PAGE) [Abe 2005]; x * 38400, about, sequence calculation [Sznajder 2014]; x * 39200, about, sequence calculation [Sznajder 2014]
Molecular weight in Cupriavidus necator: 39168 Da (1 * 39168, SDS-PAGE) [Abe 2005]; 39170 Da (deduced from sequence, SDS-PAGE) [Abe 2005]; 38400 Da (x * 38400, about, sequence calculation) [Sznajder 2014]; 39200 Da (x * 39200, about, sequence calculation) [Sznajder 2014]
pH optimum in Cupriavidus necator: 8.5-9 (in Tris-HCl buffer) [Abe 2005]; 8.5 (assay at) [Sznajder 2014]
Temperature range in Cupriavidus necator: 20-30 °C [Abe 2005]
Thermal stability in Cupriavidus necator: 30 °C (stable for 10 min, at 40°C 80% activity is lost after 10 min, above 50°C all activity is lost) [Abe 2005]; 90 °C (10 min, complete inactivation) [Uchino 2007b]
Storage in Cupriavidus necator: -20°C, 20 mM Tris-HCl pH 8.0 50% glycerol, sable for more than 3 months [Abe 2005]
Cloning in Cupriavidus necator: expression in Escherichia coli [Saegusa 2001, Abe 2005, Uchino 2007a]; His-tag, expression in Escherichia coli BLR(DE3)/pLysS [Kobayashi 2003]; gene phaZ1 [Brigham 2012]; gene phaZ2 [Brigham 2012]; gene phaZ3 [Brigham 2012]; gene phaZ4 [Brigham 2012]; gene phaZ5 [Brigham 2012]; gene phaZ6 [Brigham 2012]; gene phaZ7 [Brigham 2012]; gene H16_B2073, promoter determination, subcloning and expression in Escherichia coli strains JM109 and S17-1, expression of inactive yellow fluorescent protein-tagged mutant S190A, colocalization of the PhaZd1 fusions with PHB granules, expression of N-terminally His6-tagged wild-type and mutant enzymes in Escherichia coli [Sznajder 2014]; gene H16_B2401, promoter determination, subcloning and expression in Escherichia coli strains JM109 and S17-1, expression of inactive C-terminally yellow fluorescent protein-tagged mutant S193A, no colocalization with PHB granules, expression of N-terminally His6-tagged wild-type and mutant enzymes in Escherichia coli [Sznajder 2014]; gene phaZ3, pha sequences comparisons, subcloning in strains DH5alpha and S17-1 [York 2003]
Purification in Cupriavidus necator: His-tag, Ni-affinity chromatography [Kobayashi 2003]; His-tag fusion, Ni-affinity chromatography [Abe 2005]; recombinant N-terminally His6-tagged wild-type and mutant enzymes from Escherichia coli by nicke affinity chromatography [Sznajder 2014]
Names used in Cupriavidus necator: PHBDP [Sugiyama 2004]; poly(3-hydroxybutyrate) depolymerase [Sugiyama 2004, Kobayashi 2003, Abe 2005, Sznajder 2014]; PhaZ1 [Kobayashi 2003, Arikawa 2016]; PhaZd [Abe 2005]; PhaZa1 [Uchino 2007a, Uchino 2007b, Juengert 2018]; PHB depolymerase [Uchino 2007b, Brigham 2012, Sznajder 2014]; PHA depolymerase [Brigham 2012]; PhaZ [Brigham 2012]; PhaZ6 [Sznajder 2014]; PhaZ7 [Sznajder 2014]; PhaZd1 [Sznajder 2014]; PhaZd2 [Sznajder 2014]; intracellular poly(3-hydroxybutyrate) depolymerase (UniProt) [York 2003, Arikawa 2016]; phaZ3 [York 2003]

Protein in Penicillium sp.: DS9701-09a [Liu 2006]; DS9713a-01 [Ci 2006]; DS9701-D2 [Zhou 2009]
Substrates and products in Penicillium sp.: poly[(R)-3-hydroxybutanoate]n + H2O -> poly[(R)-3-hydroxybutanoate]n-x + poly[(R)-3-hydroxybutanoate]x [Liu 2006]; poly[(R)-3-hydroxybutanoate]n + H2O -> poly[(R)-3-hydroxybutanoate]n-x + poly[(R)-3-hydroxybutanoate]x (activity of mutant strain DS9713a-01 obtained by ultraviolet light mutagenesis is 97% higher than that of the wild-type strain. The DS9713a-01 mutant can completely degrade PHB films in 5 days. The wild-type strain achieves only 61% at the same time. The primary product is the monomer, 3-hydroxybutyric acid) [Ci 2006]; poly (3-hydroxybutyrate) + H2O -> ? [Zhou 2009]
Metals and ions in Penicillium sp.: Mg2+ (5 mM, 1.1fold activation) [Ci 2006]; K+ (enhances enzyme activity) [Zhou 2009]; Na+ (enhances enzyme activity) [Zhou 2009]
Inhibitors (-) in Penicillium sp.: EDTA (0.5%, 83% loss of activity) [Liu 2006]; mercaptoethanol (0.5%, 47% loss of activity) [Liu 2006]; Ba2+ (5 mM, 32% loss of activity) [Ci 2006]; Ca2+ (5 mM, 44% loss of activity) [Ci 2006]; Cu2+ (5 mM, complete loss of activity) [Ci 2006]; Fe2+ (5 mM, 50% loss of activity) [Ci 2006]; Fe3+ (5 mM, 38% loss of activity) [Ci 2006]; Hg2+ (5 mM, 97% loss of activity) [Ci 2006]; K+ (5 mM, 32% loss of activity) [Ci 2006]; Na+ (5 mM, 10% loss of activity) [Ci 2006]; Zn2+ (5 mM, 88% loss of activity) [Ci 2006]; Cu2+ [Zhou 2009]; Fe2+ [Zhou 2009]; Mg2+ [Zhou 2009]; Zn2+ [Zhou 2009]
KM in Penicillium sp.: for poly (3-hydroxybutyrate), 0.69 g/l [Zhou 2009]
Localisation in Penicillium sp.: extracellular [Liu 2006, Ci 2006, Zhou 2009]
Source tissue in Penicillium sp.: culture medium (the activity of the extracellular PHB depolymerase reaches a maximum at 72 h when it grows in the medium containing poly (3-hydroxybutyrate) as the sole carbon source) [Ci 2006]
Subunits in Penicillium sp.: x * 44800, SDS-PAGE [Liu 2006]; x * 15100, SDS-PAGE [Ci 2006]
Molecular weight in Penicillium sp.: 44800 Da (x * 44800, SDS-PAGE) [Liu 2006]; 15100 Da (x * 15100, SDS-PAGE) [Ci 2006]; 46800 Da (SDS-PAGE) [Zhou 2009]
pH optimum in Penicillium sp.: 5 [Liu 2006, Zhou 2009]; 8.6 [Ci 2006]
pH range in Penicillium sp.: 4-6.5 (pH 4.0: about 60% of maximal activity, pH 6.5: about 40% of maximal activity) [Liu 2006]; 5-10 (pH 5.0: about 40% of maximal activity, pH 10.0: about 30% of maximal activity) [Ci 2006]
Temperature optimum in Penicillium sp.: 50 °C [Liu 2006, Ci 2006]; 30 °C [Zhou 2009]
Temperature range in Penicillium sp.: 30-60 °C (30°C: about 45% of maximal activity, 60°C: about 55% of maximal activity) [Liu 2006]
pI in Penicillium sp.: 6.7 (isoelectric focusing) [Liu 2006]; 7.6 (by capillary electrophoresis) [Zhou 2009]
pH stability in Penicillium sp.: 8-9.2 (40°C, 2 h, stable) [Ci 2006]
Thermal stability in Penicillium sp.: 37 °C (stable below) [Ci 2006]; 40 °C (2 h, 39% loss of activcity) [Ci 2006]; 55 °C (2 h complete loss of activity) [Ci 2006]
Storage in Penicillium sp.: -20°C, 5 mM Na2HPO4KH2PO4 pH 8.6, stable for about 1 year [Ci 2006]
Names used in Penicillium sp.: poly(beta-hydroxybutyrate) depolymerase [Liu 2006]; PHB depolymerase [Zhou 2009]; poly (beta-hydroxybutyrate) depolymerase [Zhou 2009]

Protein in Streptomyces sp.: studied in [Calabia 2006]; soil isolate [Allen 2011]
Natural substrates and products in Streptomyces sp.: poly(3-hydroxybutyrate-co-3-hydroxyvalerate) + H2O -> ? [Allen 2011]
Substrates and products in Streptomyces sp.: poly(3-hydroxybutyrate-co-3-hydroxyvalerate) + H2O -> ? (poly(3-hydroxybutyrate-co-3-hydroxyvalerate) pof MW 43000 Da and 42000 Da) [Calabia 2006]; poly(beta-propiolactone) + H2O -> ? [Calabia 2006]; poly[(R)-3-hydroxybutanoate]n + H2O -> poly[(R)-3-hydroxybutanoate]n-x + poly[(R)-3-hydroxybutanoate]x (degradation mainly to D-3-hydroxybutyric acid monomer) [Calabia 2006]; 4-nitrophenyl butyrate + H2O -> 4-nitrophenol + butyrate [Allen 2011]
Metals and ions in Streptomyces sp.: Co2+ (10 mM, 1.29fold stimulation) [Calabia 2006]; Cu2+ (10 mM, 1.65fold stimulation) [Calabia 2006]; Zn2+ (10 mM, 1.19fold stimulation) [Calabia 2006]
Inhibitors (-) in Streptomyces sp.: Ag+ (10 mM, 38% inhibition) [Calabia 2006]; Aprotinin (10 mM, 26% inhibition) [Calabia 2006]; EDTA (10 mM, 27% inhibition) [Calabia 2006]; Fe2+ (10 mM, 17% inhibition) [Calabia 2006]; Mn2+ (10 mM, 17% inhibition) [Calabia 2006]; Ni2+ (10 mM, 28% inhibition) [Calabia 2006]; Plysurf A210G (100 mg/l, 48% inhibition) [Calabia 2006]; PMSF (10 mM, 72% inhibition) [Calabia 2006]; Ca2+ [Allen 2011]; DTT [Allen 2011]; K+ [Allen 2011]; Mg2+ [Allen 2011]; no inhibition of activity by azide [Allen 2011]; Na+ [Allen 2011]; PMSF [Allen 2011]; Tween 80 [Allen 2011]
KM in Streptomyces sp.: 0.67 mM for poly(3-hydroxybutyrate-co-3-hydroxyvalerate) (pH 8.0, 30°C) [Allen 2011]
Specific activity in Streptomyces sp.: 12030 µmol/min/mg (purified native enzyme, substrate poly(3-hydroxybutyrate-co-3-hydroxyvalerate), pH 8.0, 30°C) [Allen 2011]
Localisation in Streptomyces sp.: extracellular [Allen 2011]
Subunits in Streptomyces sp.: monomer (1 * 41000, SDS-PAGE) [Calabia 2006]; x * 62000, about, SDS-PAGE and mass spectrometry [Allen 2011]
Molecular weight in Streptomyces sp.: 41000 Da (1 * 41000, SDS-PAGE) [Calabia 2006]; 43000 Da (gel filtration) [Calabia 2006]; 62000 Da (x * 62000, about, SDS-PAGE and mass spectrometry) [Allen 2011]
pH optimum in Streptomyces sp.: 8.5 [Calabia 2006]; 12 [Allen 2011]
pH range in Streptomyces sp.: 6-9.5 (pH 6.0: about 75% of maximal activity, pH 9.5: about 60% of maximal activity) [Calabia 2006]; 7-12 (the enzyme is completely inactivated at pH values below pH 7, but shows optimum activity at pH 12) [Allen 2011]
Temperature optimum in Streptomyces sp.: 60 °C [Calabia 2006]; 80 °C [Allen 2011]
Temperature range in Streptomyces sp.: 40-70 °C (40°C: about 30% of maximal activity, 70°C: about 30% of maximal activity) [Calabia 2006]
pH stability in Streptomyces sp.: 6.5-8.5 (12 h, stable) [Calabia 2006]
Thermal stability in Streptomyces sp.: 50 °C (30 min, stable at) [Calabia 2006]; 60 °C (60 in, 40% loss of activity) [Calabia 2006]; 80 °C (purified enzyme, 15 min, stable) [Allen 2011]; 90 °C (almost complete deactivation of the purified enzyme after 15 min) [Allen 2011]
Purification in Streptomyces sp.: native enzyme 401fold by ammonium sulfate fractionation and gel filtration [Allen 2011]
Names used in Streptomyces sp.: P(3HB-co-3HV) depolymerase [Allen 2011]

Protein in Streptomyces ascomycinicus: fkbU (Q9KIF2) (sp. nov., gene fkbU) [Garcia-Hidalgo 2013]
Substrates and products in Streptomyces ascomycinicus: the enzyme is able to degrade polyhydroxybutyrate, but also shows ability to degrade films made of poly(3-hydroxybutyrate-co-3-hydroxyvalerate) copolymers and a blend of poly(3-hydroxybutyrate) and starch (7:3 proportion wt/wt) [Garcia-Hidalgo 2013]; poly(3-hydroxybutyrate) + H2O -> 3-hydroxybutyrate + 3-hydroxybutyryl-3-hydroxybutyrate (average molecular mass of 437 kDa) [Garcia-Hidalgo 2013]; poly(3-hydroxybutyrate-co-3-hydroxyvalerate) + H2O -> ? (substrate co-polymer with 5 or 12% (wt) 3-hydroxyvalerate) [Garcia-Hidalgo 2013]
Metals and ions in Streptomyces ascomycinicus: Ca2+ (activates) [Garcia-Hidalgo 2013]; Mg2+ (activates) [Garcia-Hidalgo 2013]; Mn2+ (activates) [Garcia-Hidalgo 2013]; enzyme activity is increased in the presence of divalent cations due to non-essential activation [Garcia-Hidalgo 2013]
Activators (+) in Streptomyces ascomycinicus: methyl-beta-cyclodextrin [Garcia-Hidalgo 2013]; PEG 3350 [Garcia-Hidalgo 2013]
Inhibitors (-) in Streptomyces ascomycinicus: 1-ethyl-3-(3-dimethylaminopropyl)carbodiimide/glycinamide (33% inhibition at 5 mM) [Garcia-Hidalgo 2013]; 2-propanol (71% inhibition at 10% (vol/vol)) [Garcia-Hidalgo 2013]; acetone (82% inhibition at 10% (vol/vol)) [Garcia-Hidalgo 2013]; acetonitrile (70% inhibition at 10% (vol/vol)) [Garcia-Hidalgo 2013]; diethyldicarbonate (40% inhibition at 5 mM, 90% at 20 mM) [Garcia-Hidalgo 2013]; diethylene glycol (71% inhibition at 10% (vol/vol)) [Garcia-Hidalgo 2013]; DMF (84% inhibition at 10% (vol/vol)) [Garcia-Hidalgo 2013]; DMSO (85% inhibition at 10% (vol/vol)) [Garcia-Hidalgo 2013]; ethanol (82% inhibition at 10% (vol/vol)) [Garcia-Hidalgo 2013]; ethylene glycol (28% inhibition at 10% (vol/vol)) [Garcia-Hidalgo 2013]; methanol (91% inhibition at 10% (vol/vol)) [Garcia-Hidalgo 2013]; poor inhibition by glycerol. Increase of ionic strength gradually inhibits the poly(3-hydroxybutyrate) depolymerase activity leading to its complete inactivation at 2.5 M NaCl [Garcia-Hidalgo 2013]; NaCl (complete inactivation at 2.5 M) [Garcia-Hidalgo 2013]; PMSF (complete inactivation at 1 mM) [Garcia-Hidalgo 2013]; tetrahydrofuran (51% inhibition at 10% (vol/vol)) [Garcia-Hidalgo 2013]; triethylene glycol (73% inhibition at 10% (vol/vol)) [Garcia-Hidalgo 2013]
Function in Streptomyces ascomycinicus: the enzyme has a globular shape with an alpha-beta hydrolase fold, three-dimensional structure and homology structure modelling, overview [Garcia-Hidalgo 2013]
Localisation in Streptomyces ascomycinicus: extracellular [Garcia-Hidalgo 2013]
Variants in Streptomyces ascomycinicus: D209N (site-directed mutagenesis, inactive mutant) [Garcia-Hidalgo 2013]; H269E (site-directed mutagenesis, inactive mutant) [Garcia-Hidalgo 2013]; H269Q (site-directed mutagenesis, inactive mutant) [Garcia-Hidalgo 2013]; S131A (site-directed mutagenesis, inactive mutant) [Garcia-Hidalgo 2013]; S131C (site-directed mutagenesis, inactive mutant) [Garcia-Hidalgo 2013]
Subunits in Streptomyces ascomycinicus: monomer (1 * 48400, about mass spectrometry, 1 * 48000, SDS-PAGE) [Garcia-Hidalgo 2013]; the enzyme has a globular shape with an alpha-beta hydrolase fold [Garcia-Hidalgo 2013]
Molecular weight in Streptomyces ascomycinicus: 48000 Da (1 * 48400, about mass spectrometry, 1 * 48000, SDS-PAGE) [Garcia-Hidalgo 2013]; 48400 Da (1 * 48400, about mass spectrometry, 1 * 48000, SDS-PAGE) [Garcia-Hidalgo 2013]
pH optimum in Streptomyces ascomycinicus: 6 [Garcia-Hidalgo 2013]
Temperature optimum in Streptomyces ascomycinicus: 45 °C [Garcia-Hidalgo 2013]
Cloning in Streptomyces ascomycinicus: gene fkbU, recombinant expression of extracellular wild-type enzyme in Escherichia coli strain BL21(DE3) and Rhodococcus sp. strain T104, the enzyme is secreted, expression of mutants S131A, S131C, D209N, H269E and H269Q in Rhodococcus sp. T104 and secretion to the medium [Garcia-Hidalgo 2013]
Purification in Streptomyces ascomycinicus: recombinant wild-type and mutant extracellular enzyme from Escherichia coli strain BL21(DE3) and Rhodococcus sp. strain T104 by two different steps of hydrophobic interaction chromatography [Garcia-Hidalgo 2013]
Names used in Streptomyces ascomycinicus: PhaZSa [Garcia-Hidalgo 2013]; PHB depolymerase [Garcia-Hidalgo 2013]

References:
[Sch๖ber 2000] Sch๖ber, U.; Thiel, C.; Jendrossek, D. Poly(3-hyddoxyvalerate) depolymerase of Pseudomonas lemoignei (2000), Appl. Environ. Microbiol., 66, 1385-1392.
[Muller 1993] Muller, B.; Jendrossek, D. Purification and properties of poly(3-hydroxyvaleric acid) depolymerase from Pseudomonas lemoignei (1993), Appl. Microbiol. Biotechnol., 37-8, 487-492.
[Saegusa 2001] Saegusa, H.; Shiraki, M.; Kanai, C.; Saito, T. Cloning of an intracellular poly[D(-)-3-hydroxybutyrate] depolymerase gene from Ralstonia eutropha H16 and characterization of the gene product (2001), J. Bacteriol., 183, 94-100.
[Kapetaniou 2005] Kapetaniou, E.G.; Braaz, R.; Jendrossek, D.; Papageorgiou, A.C. Crystallization and preliminary x-ray analysis of a novel thermoalkalophilic poly(3-hydroxybutyrate) depolymerase (PhaZ7) from Paucimonas lemoignei (2005), Acta Crystallogr. Sect. F, F61, 479-481.
[Reinhardt 2002] Reinhardt, S.; Handrick, R.; Jendrossek, D. The PHB Depolymerase Inhibitor of Paucimonas lemoignei is a PHB depolymerase (2002), Biomacromolecules, 3, 823-827.
[Sugiyama 2004] Sugiyama, A.; Kobayashi, T.; Shiraki, M.; Saito, T. Roles of poly(3-hydroxybutyrate) depolymerase and 3HB-oligomer hydrolase in bacterial PHB metabolism (2004), Curr. Microbiol., 48, 424-427.
[Braaz 2002] Braaz, R.; Wong, S.L.; Jendrossek, D. Production of PHA depolymerase A (PhaZ5) from Paucimonas lemoignei in Bacillus subtilis (2002), FEMS Microbiol. Lett., 209, 237-241.
[Braaz 2003] Braaz, R.; Handrick, R.; Jendrossek, D. Identification and characterisation of the catalytic triad of the alkaliphilic thermotolerant PHA depolymerase PhaZ7 of Paucimonas lemoignei (2003), FEMS Microbiol. Lett., 224, 107-112.
[Kobayashi 2003] Kobayashi, T.; Shiraki, M.; Abe, T.; Sugiyama, A.; Saito, T. Purification and properties of an intracellular 3-hydroxybutyrate-oligomer hydrolase (PhaZ2) in Ralstonia eutropha H16 and its identification as a novel intracellular poly(3-hydroxybutyrate) depolymerase (2003), J. Bacteriol., 185, 3485-3490.
[Abe 2005] Abe, T.; Kobayashi, T.; Saito, T. Properties of a novel intracellular poly(3-hydroxybutyrate) depolymerase with high specific activity (PhaZd) in Wautersia eutropha H16 (2005), J. Bacteriol., 187, 6982-6990.
[Uchino 2007a] Uchino, K.; Saito, T.; Jendrossek, D. Poly(3-hydroxybutyrate) (PHB) depolymerase PhaZa1 is involved in mobilization of accumulated PHB in Ralstonia eutropha H16 (2007), Appl. Environ. Microbiol., 74, 1058-1063.
[Calabia 2006] Calabia, B.P.; Tokiwa, Y. A novel PHB depolymerase from a thermophilic Streptomyces sp. (2006), Biotechnol. Lett., 28, 383-388.
[Uchino 2007b] Uchino, K.; Saito, T.; Gebauer, B.; Jendrossek, D. Isolated poly(3-hydroxybutyrate) (PHB) granules are complex bacterial organelles catalyzing formation of PHB from acetyl coenzyme A (CoA) and degradation of PHB to acetyl-CoA (2007), J. Bacteriol., 189, 8250-8256.
[Liu 2006] Liu, H.; Zhang, H.; Chen, S.; Liu, D.; Xia, H. Purification and properties of a poly(beta-hydroxybutyrate) depolymerase from Penicillium sp. (2006), J. Polym. Environ., 14, 419-426.
[Ci 2006] Ci, S.; Shan, C.; Liu, D.; Xia, H. An extracellular poly(3-hydroxybutyrate) depolymerase from Penicillium sp. DS9713a-01 (2006), World J. Microbiol. Biotechnol., 22, 729-735.
[Park 2008] Park, S.W.; Chung, M.G.; Lee, H.Y.; Kim, J.Y.; Rhee, Y.H. Stable expression and secretion of polyhydroxybutyrate depolymerase of Paucimonas lemoignei in Escherichia coli (2008), J. Microbiol., 46, 662-669.
[Papageorgiou 2008] Papageorgiou, A.C.; Hermawan, S.; Singh, C.B.; Jendrossek, D. Structural basis of poly(3-hydroxybutyrate) hydrolysis by PhaZ7 depolymerase from Paucimonas lemoignei (2008), J. Mol. Biol., 382, 1184-1194.
[Zhou 2009] Zhou, H.; Wang, Z.; Chen, S.; Liu, D.; Xia, H. Purification and characterization of extracellular poly(beta -hydroxybutyrate) depolymerase from Penicillium sp. DS9701-D2 (2009), Polym. -Plast. Technol. Eng., 48, 58-63.
[Allen 2011] Allen, A.; Anderson, W.; Ayorinde, F.; Eribo, B. Isolation and characterization of an extracellular thermoalkanophilic P(3HB-co-3HV) depolymerase from Streptomyces sp. IN1 (2011), Int. Biodeterior. Biodegradation, 65, 777-785.
[Brigham 2012] Brigham, C.J.; Reimer, E.N.; Rha, C.; Sinskey, A.J. Examination of PHB depolymerases in Ralstonia eutropha: further elucidation of the roles of enzymes in PHB homeostasis (2012), AMB Express, 2, 26.
[Sznajder 2014] Sznajder, A.; Jendrossek, D. To be or not to be a poly(3-hydroxybutyrate) (PHB) depolymerase: PhaZd1 (PhaZ6) and PhaZd2 (PhaZ7) of Ralstonia eutropha, highly active PHB depolymerases with no detectable role in mobilization of accumulated PHB (2014), Appl. Environ. Microbiol., 80, 4936-4946.
[Jendrossek 2013] Jendrossek, D.; Hermawan, S.; Subedi, B.; Papageorgiou, A.C. Biochemical analysis and structure determination of Paucimonas lemoignei poly(3-hydroxybutyrate) (PHB) depolymerase PhaZ7 muteins reveal the PHB binding site and details of substrate-enzyme interactions (2013), Mol. Microbiol., 90, 649-664.
[Garcia-Hidalgo 2013] Garcia-Hidalgo, J.; Hormigo, D.; Arroyo, M.; de la Mata, I. Novel extracellular PHB depolymerase from Streptomyces ascomycinicus: PHB copolymers degradation in acidic conditions (2013), PLoS ONE, 8, e71699.
[Juengert 2018] Juengert, J.; Patterson, C.; Jendrossek, D. Poly(3-hydroxybutyrate) (PHB) polymerase PhaC1 and PHB depolymerase PhaZa1 of Ralstonia eutropha are phosphorylated in vivo (2018), Appl. Environ. Microbiol., 84, e00604 .
[York 2003] York, G.M.; Lupberger, J.; Tian, J.; Lawrence, A.G.; Stubbe, J.; Sinskey, A.J. Ralstonia eutropha H16 encodes two and possibly three intracellular poly[D-(-)-3-hydroxybutyrate] depolymerase genes (2003), J. Bacteriol., 185, 3788-3794 .
[Arikawa 2016] Arikawa, H.; Sato, S.; Fujiki, T.; Matsumoto, K. A study on the relation between poly(3-hydroxybutyrate) depolymerases or oligomer hydrolases and molecular weight of polyhydroxyalkanoates accumulating in Cupriavidus necator H16 (2016), J. Biotechnol., 227, 94-102 .
[Kellici 2017] Kellici, T.; Mavromoustakos, T.; Jendrossek, D.; Papageorgiou, A. Crystal structure analysis, covalent docking, and molecular dynamics calculations reveal a conformational switch in PhaZ7 PHB depolymerase (2017), Proteins, 85, 1351-1361 .